Slc6a19 (MGI:MGI:1921588)
GO-CAM causal activity model. Organism: Mus musculus.

Annotated activities:
- Slc6a19 acts causally upstream of or within neutral amino acid transport [PMID 15044460]
- Slc6a19 has neutral L-amino acid transmembrane transporter activity [PMID 15044460]
- Slc6a19 has protein binding; input Cltrn; occurs in metanephros [PMID 17167413]
Other statements:
- Slc6a19 (located in brush border membrane (part of renal proximal tubule)) [PMID 17167413]
- Slc6a19 (located in plasma membrane) [PMID 15044460]